Enzyme: glutathione thiolesterase
EC 3.1.2.7
Class: Hydrolases > Acting on ester bonds > Thioester hydrolases
Systematic name: S-acylglutathione hydrolase
Also called: citryl-glutathione thioesterhydrolase

## Reaction
* S-acylglutathione + H2O = glutathione + a carboxylate

## Reactions in KEGG
* S-Acylglutathione + H2O <=> Carboxylate + Glutathione (R00547)

## Substrates
* S-acylglutathione; H2O

## Products
* glutathione; carboxylate

## History
* EC 3.1.2.7 created 1961

## References
* KIELLEY WW and BRADLEY LB. Glutathione thiolesterase. J Biol Chem 206:327-33 (1954) PMID:13130552
